Target: DAT
Class: transporter
Family: Monoamine transporter subfamily
Genes: human SLC6A3; mouse Slc6a3; rat Slc6a3

Ligands:
- Approved drug: atomoxetine (inhibitor, inhibition, non-selective; pKd 6.0; human; PMID 9871604)
- Approved drug: benzatropine (inhibitor, inhibition; pKi 6.9; rat; PMID 7562926)
- Approved drug: bupropion (inhibitor, inhibition, non-selective; pIC50 6.3; human; PMID 19821577)
- Approved drug: centanafadine (inhibitor, inhibition; pIC50 7.2; human; PMID 39952098)
- Approved drug: clomipramine (inhibitor, inhibition; pKd 5.7; human; PMID 9537821)
- Approved drug: cocaine (inhibitor, inhibition, non-selective; pIC50 7.1; rat; PMID 15566309)
- Approved drug: desvenlafaxine (inhibitor, inhibition; pKi 6.1; human; PMID 24900709)
- Approved drug: dexamfetamine (inhibitor, inhibition, non-selective; pKi 7.0; human; PMID 23602445)
- Approved drug: dexmethylphenidate (inhibitor, inhibition, selective; pKi 7.6; human; PMID 21129986)
- Approved drug: levomilnacipran (inhibitor, inhibition; pIC50 5.5; human; PMID 18468895)
- Approved drug: mazindol (inhibitor, inhibition, selective; pKi 8.0; human)
- Approved drug: methylphenidate (inhibitor, inhibition, selective; pIC50 7.1; human; PMID 17228864)
- Approved drug: modafinil (inhibitor, inhibition; pKi 5.4; rat; PMID 15537337)
- Approved drug: nomifensine (inhibitor, inhibition, non-selective; human)
- Approved drug: phenelzine (inhibitor, inhibition; pKi 5.1; human; PMID 9537821)
- Approved drug: sibutramine (inhibitor, inhibition, family selective; pKi 6.3; human)
- Approved drug: solriamfetol (inhibitor, inhibition; pIC50 5.5; human; PMID 29891587)
- Approved drug: solriamfetol (inhibitor, inhibition; pKi 4.8; human; PMID 29891587)
- Approved drug: toludesvenlafaxine (inhibitor, inhibition; pIC50 6.3; human; PMID 31617718)
- Approved drug: trimipramine (inhibitor, inhibition, non-selective; pKi 5.4; human; PMID 9537821)
- GBR12935 (inhibitor, inhibition, selective; pKi 7.6; human)
- WIN35428 (inhibitor, inhibition, selective; pKi 7.9; human; PMID 8878059)
- [3H]GBR12935 (inhibitor, inhibition, non-selective; pKd 8.5; human; PMID 8302271)
- [3H]WIN35428 (inhibitor, inhibition, non-selective; pKd 8.0; human; PMID 8302271)
- compound 58 [PMID: 25037917] (inhibitor, inhibition; pIC50 5.2; human; PMID 25037917)
- vanoxerine (inhibitor, inhibition; pKi 9.0; human; PMID 2530094, 6237922, 1678014)